Complex: Alpha-2A adrenergic receptor
Organism: Homo sapiens
Source: CORUM
Cell line: HEK293 cells
Purification: bioluminescence resonance energy transfer; coimmunoprecipitation
Reference: PMID 16605244
Three human alpha2-adrenergic receptor subtypes (alpha2-ARs) have been cloned and are denoted alpha2A, alpha2B, and alpha2C. All three subtypes couple to G-alpha-i and are activated by the endogenous agonists epinephrine and norepinephrine. The subtypes alpha2A and alpha2C are both expressed on presynaptic nerves and act to inhibit norepinephrine release via negative feedback (PMID: 16605244).
Synonyms: ADRA2A homodimer
Functions: G protein-coupled receptor signaling pathway; norepinephrine secretion; adrenergic receptor signaling pathway
Drugs: Epinephrine and norepinephrine are non-selective adrenic receptor agonists, their actions result from the activation of nine different adrenoreceptors (PMID: 30740663). Apraclonidine is an alpha2-adrenergic agonist, which causes Müller muscles to contract quickly elevating the upper eyelid 1-3 mm. Apraclonidine is used to treat glaucoma and Horner syndrome because of its effects to increase muscle tone and decrease intraocular pressure (PMID: 157485500). Brimonidine is a selective alpha2-adrenergic receptor (AR) agonist approved for persistent facial erythema of rosacea (PMID: 27562835). Clonidine is a presynaptic alpha2-adrenergic receptor agonist that has been used for many years to treat hypertension and other conditions, including chronic pain (PMID: 35587172). Dexmedetomidine (DEX) is a highly selective alpha2-adrenoceptor agonist that is widely used in intensive and anesthetic care for its sedative and anxiolytic properties (PMID: 38481729). Dipivefrin is an alpha/beta-adrenergic agonist (PMID: 8357055). Droxidopa is an oral prodrug of norepinephrine (PMID: 25487613). Guanfacine is an alpha2A-adrenergic receptor agonist (PMID: 26585576). Lofexidine is an alpha2- adrenergic receptor agonist for opioid detoxification (PMID: 20040696). With respect to centrally acting alpha 2-adrenoceptor agonists, clonidine, guanfacine and alpha-methyldopa are the prototypes (PMID: 2841084). Phenoxybenzamine is a non-selective antagonist at both alpha 1- and alpha 2-adrenoceptors (PMID: 9122046). Phentolamine is an FDA approved non-selective alpha-adrenergic blocker, clinically prescribed for oral anesthesia reversal, hypertension, and erectile dysfunction (PMID: 35228612). The central alpha2 adrenoceptor agonist tizanidine is a myotonolytic agent used in the treatment of spasticity in patients with cerebral or spinal injury (PMID: 9074844). Tolazoline, an alpha-adrenergic blocking agent useful in the treatment of persistent pulmonary hypertension of the neonate induces intense renal vasoconstriction with consequent hypoperfusion (PMID: 2901276). Naphazoline, a nonspecific alpha-adrenoceptor stimulant, is a potent vasoconstrictor used in nasal sprays, eye drops, and over-the-counter antiseptics (PMID: 38155033). Tetrahydrozoline is an imidazoline derivative with alpha receptor agonist activity (PMID: 18259967). Guanabenz is a central alpha2 adrenoreceptor agonist (PMID: 6679138).

Subunits (1):
- ADRA2A (adrenoceptor alpha 2A): Alpha-2A adrenergic receptor; 2 copies
